A drug

## Properties
* Formula: C274H411N65O81S6
* Exact mass: 6099.8364
* Mol weight: 6103.98
* Type: Peptide
* Sequence: (A chain) Phe Val Asn Gln His Leu Cys Gly Ser His Leu Val Glu Ala Leu Tyr Leu Val Cys Gly Glu Arg Gly Phe Phe Tyr Thr Pro Lys (Amide bridge: 29-C) (B chain) Gly Ile Val Glu Gln Cys Cys Thr Ser Ile Cys Ser Leu Tyr Gln Leu Glu Asn Tyr Cys Asn (Disulfide bridge: 6-11, A7-B7, A19-B20) (C chain)

## Efficacy
* Antidiabetic, Insulin receptor agonist

## Diseases
* Diabetes mellitus

## Targets
* INSR (CD220)

## Pathways of the targets
* Insulin signaling pathway (hsa04910)
* Type II diabetes mellitus (hsa04930)

## Class
* Antidiabetic agent
* DG01636  Insulin preparation
* DG01797  Insulin analog, long-acting

This drug is Insulin degludec (USAN/INN).
KEGG drug D09727
Also called: Insulin degludec (genetical recombination) (JAN); Tresiba (TN)

## Classification
* Anatomical Therapeutic Chemical (ATC) classification > A ALIMENTARY TRACT AND METABOLISM > A10 DRUGS USED IN DIABETES > A10A INSULINS AND ANALOGUES > A10AE Insulins and analogues for injection, long-acting > A10AE06 Insulin degludec
* USP drug classification > Blood Glucose Regulators > Insulins > Insulin, Long-acting > Insulin Degludec
* Therapeutic category of drugs in Japan > 2  Agents affecting individual organs > 24  Hormones > 249  Miscellaneous > 2492  Pancreatic hormones
* Drug groups > Antidiabetic agent > DG01636  Insulin preparation > DG01797  Insulin analog, long-acting
* Target-based classification of drugs > Protein kinases > Receptor tyrosine kinases (RTK) > INSR family > INSR (CD220)
* New drug approvals in the USA [br08319.html] > New molecular entities and new therapeutic biological products
* New drug approvals in Europe [br08329.html] > European public assessment reports (EPAR) authorised medicine
* New drug approvals in Japan [br08318.html] > Drugs with new active ingredients
* New drug approvals in the USA, Europe and Japan [br08328.html] > Approval dates by FDA, EMA and PMDA

## Comment
* Insulin analog
* Treatment of diabetes
* Therapeutic category: 2492
* ATC code: A10AE06
* Product: D09727<JP/US>
* Product (mixture): D10570<JP> D11567<JP/US>

## Cross-references
* CAS: 844439-96-9
* PubChem: 124490467
